(-)-4'-demethyl-epipodophyllotoxin (cpd33494) in ModelSEED biochemistry

formula C21H20O8, charge 0, mass 400.384; SMILES COc1cc([C@@H]2c3cc4c(cc3[C@@H](O)[C@H]3COC(=O)[C@H]23)OCO4)cc(OC)c1O; InChIKey YVCVYCSAAZQOJI-JHQYFNNDSA-N

Synonyms: (-)-4'-demethylepipodophyllotoxin; (10R,11R,15R,16S)-16-hydroxy-10-(4-hydroxy-3,5-dimethoxyphenyl)-4,6,13-trioxatetracyclo[7.7.0.03,7.011,15]hexadeca-1,3(7),8-trien-12-one; (5R,5aR,8aR,9S)-9-hydroxy-5-(4-hydroxy-3,5-dimethoxyphenyl)-5,8,8a,9-tetrahydrofuro[3',4':6,7]naphtho[2,3-d][1,3]dioxol-6(5aH)-one; 4'-O-demethyl-4-epipodophyllotoxin; 4'-O-demethylepipodophyllotoxin; 4'-demethyl-9-epipodophyllotoxin; 4'-demethylepipodophyllotoxin; DMEP

MetaCyc CPD-18757; ChEBI 74422

Formed in:
- O2 + 4'-Demethyldeoxypodophyllotoxin + Reduced flavin <=> H2O + H+ + Flavin + (-)-4'-demethyl-epipodophyllotoxin (rxn42819, EC 1.14.14.132)
- O2 + 4'-Demethyldeoxypodophyllotoxin + reduced [NADPH--hemoprotein reductase] <=> H2O + H+ + (-)-4'-demethyl-epipodophyllotoxin + oxidized [NADPH--hemoprotein reductase] (rxn52737)